Pathway figure: Tumor suppressor genes and KRAS G12C inhibitor resistance in non-small cell lung cancer
Paper: Tumor suppressor genes and KRAS G12C inhibitor resistance in non-small cell lung cancer. Linsha Zhu, et al. iScience. 2026 Jan 16;29(1). PMC12803867, F3
Automatic matches of the figure's words to Homo sapiens gene names (unchecked): STK11, KEAP1, G6PD, MTOR, HIF1A, ME1, IDH2, SCD, IDH1, GCLC, AKR1C1, GPX4

Caption: The crosstalk of STK11 and KEAP1/NRF2 promotes redox and energetic adaptation in NSCLCSTK11 and KEAP1 exert opposing roles in glucose metabolism, GSH synthesis, lipid metabolism, and ferroptosis, with KEAP1 alterations partially rescuing STK11 loss-induced energetic and oxidative stress through NRF2-driven metabolic rewiring. Magenta indicates activated genes or biochemical processes, while blue denotes inactivated genes or biochemical processes. Abbreviations: F-6-P, fructose-6-phosphate; G-6-PD, glucose-6-phosphate dehydrogenase; PPP, pentose phosphate pathway; IDH2, isocitrate dehydrogenase 2; ME1, malic enzyme 1; Gln, glutamine; Glu, glutamate; Cys, cysteine; GCLC, glutamate-cysteine ligase catalytic subunit; GSH, glutathione; GSSG, glutathione disulfide; GPX4, glutathione peroxidase 4; GR, glutathione reductase; ACC1/2, acetyl-CoA carboxylase 1/2; SCD, stearoyl-CoA desaturase; PUFA, polyunsaturated fatty acid
